Decapping complex
Homo sapiens, CORUM

Decapping is a key step in mRNA turnover. The decapping complex was found to be localized in cytoplasmic processing bodies (PBs), which are thought to be the sites of mRNA decay.

Functions: cytoplasm; regulation of mRNA stability
Purification: coimmunoprecipitation
Reference: PMID 16364915

Subunits (5):
- DDX6 (DEAD-box helicase 6): Probable ATP-dependent RNA helicase DDX6
- DCP2 (decapping mRNA 2): m7GpppN-mRNA hydrolase
- EDC4 (enhancer of mRNA decapping 4): Enhancer of mRNA-decapping protein 4
- DCP1A (decapping mRNA 1A): mRNA-decapping enzyme 1A
- EDC3 (enhancer of mRNA decapping 3): Enhancer of mRNA-decapping protein 3
